# 3-dehydroquinate synthase (gene AROB, UniProt Q9ZMF2, HMDBP12876); also called DHQS

Organism: Helicobacter pylori J99
EC: 4.2.3.4
Specific function: Catalyzes the conversion of 3-deoxy-D-arabino-heptulosonate 7-phosphate (DAHP) to dehydroquinate (DHQ).
Domains: DHQ_synthase (PF01761)

## Pathways
Biosynthesis of amino acids (map01230); Biosynthesis of secondary metabolites (map01110); chorismate biosynthesis; Phenylalanine, tyrosine and tryptophan biosynthesis (map00400)

## Associated metabolites
D-Erythrose

## Gene Ontology
Biological process: cellular amino acid biosynthetic process; aromatic amino acid family biosynthetic process; chorismate biosynthetic process
Cellular component: cytoplasm
Molecular function: nucleotide binding; metal ion binding; 3-dehydroquinate synthase activity

## References
PMID 9923682